Organism: Homo sapiens

Receptors in cell-cell communication lists:
1. ABCC1 (ATP-binding cassette sub-family C member 1): listed by MetaLinksDB; metabolite inhibition; score 772
2. PANX1 (Pannexin-1): listed by MetaLinksDB; metabolite inhibition; score 971
3. SLC22A11 (Solute carrier family 22 member 11): listed by MetaLinksDB; metabolite inhibition; score 976
4. SLC22A6 (Solute carrier family 22 member 6): listed by MetaLinksDB; metabolite inhibition; score 965
5. SLC22A8 (Organic anion transporter 3): listed by MetaLinksDB; metabolite inhibition; score 984
6. SLC5A8 (Sodium-coupled monocarboxylate transporter 1): listed by MetaLinksDB; metabolite inhibition; score 796

Ligand: Probenecid